L-methionine biosynthesis via salvage pathway in Albidiferax ferrireducens (strain ATCC BAA-621 / DSM 15236 / T118) (Rhodoferax ferrireducens)

Class: Amino-acid biosynthesis

Sub-pathway: L-methionine from S-methyl-5-thio-alpha-D-ribose 1-phosphate
Step 1 of 6: Methylthioribose-1-phosphate isomerase, gene mtnA (Rfer_3749), UniProt Q21S04, EC 5.3.1.23
  5-(methylsulfanyl)-alpha-D-ribose 1-phosphate = 5-(methylsulfanyl)-D-ribulose 1-phosphate [RHEA:19989]
  Evidence for the pathway: by sequence model
